# HSD17B3 deficiency
KEGG variant 3293v1, Homo sapiens
Type: Loss of function
Gene: HSD17B3  hydroxysteroid 17-beta dehydrogenase 3

[Variations]
- mutations; OmimVar: 605573

[Networks]
- Steroid hormone biosynthesis (nt06019)

[Diseases]
- 46,XY disorder of sex development due to testosterone secretion defect (H00608)

[References]
- Geissler WM et al. Male pseudohermaphroditism caused by mutations of testicular 17 beta-hydroxysteroid dehydrogenase 3. Nat Genet 7:34-9 (1994) PMID:8075637
